pathway: Taurine and hypotaurine metabolism

ModelSEED model template for microbial. Each reaction is followed by the functional roles that bring it into a model.

H+ + L-Cysteate <=> CO2 + Taurine (rxn01231; conditional)
H2O + NAD + Hypotaurine <=> NADH + H+ + Taurine (rxn01230; conditional)
O2 + Cysteamine <=> H+ + Hypotaurine (rxn01785; conditional)
  requires: cysteamine dioxygenase (EC 1.13.11.19)
2 Cytochrome c3+ + Isethionate <=> 2 Cytochrome c2+ + Sulfoacetaldehyde (rxn04790; gapfilling)
Phosphate + Sulfoacetaldehyde <=> Sulfite + Acetylphosphate (rxn03923; conditional)
2-Oxoglutarate + Taurine <=> L-Glutamate + Sulfoacetaldehyde (rxn01233; conditional)
H2O + NAD + Sulfoacetaldehyde <=> NADH + 2 H+ + Sulfoacetate (rxn04789; conditional)
H2O + 2 Cytochrome c3+ + Taurine <=> NH3 + 2 Cytochrome c2+ + Sulfoacetaldehyde (rxn01234; conditional)
Pyruvate + Taurine <=> L-Alanine + Sulfoacetaldehyde (rxn03924; conditional)
ATP + Taurocyamine <=> ADP + H+ + N-Phosphotaurocyamine (rxn02685; conditional)
O2 + 2-Oxoglutarate + Taurine => CO2 + Succinate + Sulfite + Aminoacetaldehyde (rxn03630; conditional)
  requires: Alpha-ketoglutarate-dependent taurine dioxygenase (EC 1.14.11.17)
Taurine + (5-L-Glutamyl)-peptide <=> 5-Glutamyl-taurine + Peptide (rxn06025; conditional)
L-Arginine + Taurine <=> Ornithine + Taurocyamine (rxn14301; conditional)